Breaking Down Protein Degradation Mechanisms In Cardiac Muscle: Therapeutic Outlooks For Disease
Breaking Down Protein Degradation Mechanisms In Cardiac Muscle: Therapeutic Outlooks For Disease. Robert C. Lyon, et al. Trends Mol Med. ;19(4):239-249. PMC3622835, F1

A. Simplified schematic representation of the ubiquitin-proteasome (UPS) and autophagy/lysosomal protein degradation systems. Attachment of ubiquitin to a substrate, and lipidation of LC3 for autophagosome formation are achieved by enzymatic cascades that involve E1-, E2- and E3-enzymes. Substrate poly-ubiquitination can be regulated through control of E3-ligase activity (see also ). Poly-ubiquitinated substrates are subsequently degraded through the 26S proteasome complex in the UPS pathway, or through the p62/Nbr1 mediated selective autophagy pathway. Whole organelles undergo encapsulation in autophagosomes in a process known as macro-autophagy.B. Regulation of Cullin E3-ligase activity. Activation of cullin E3-ligases is achieved through the TIP120A/B mediated assembly of cullins with co-factors Rbx1, Skp1 and a substrate specific linker protein. Posttranslational modification and subsequent activation of cullins by Nedd8 (N8, neddylation) is achieved through an enzymatic process involving APP-BP-1/UBA3, UBC12 and DCN1/SCCRO (defective in cullin neddylation). Deactivation of CRL is achieved by deneddylation through the COP9 signalosome (CSN), whereby CSN5/JAB-1 exhibits the isopeptidase activity that cleaves nedd8 from the cullin protein. Other CSN subunits have either structural and/or regulatory functions.
